Relations of Homo sapiens NENF in Comparative Toxicogenomics Database, through Pathway Commons
Gene-to-gene relations here were derived automatically, often by joining two papers through a shared chemical. They need not mean that one gene acts on the other.

NENF has its expression controlled by NOG [PMID 27188386].
NENF has its state changed by ABCB1 [PMID 25728017, 28903495]; ALAD [PMID 16341691, 19515364, 20510440, 28903495, 30025905, 30081045]; ALDH2 [PMID 28212632, 28903495]; AQP7 [PMID 11972053, 32406909]; AQP9 [PMID 11972053, 19341753, 32406909]; AS3MT [PMID 28537708, 32406909]; BACH1 [PMID 28903495, 36096218]; CTSL [PMID 23968587, 32406909]; GCLM [PMID 25728017, 28903495]; GSTO1 [PMID 16930657, 32406909]; GSTT1 [PMID 25728017, 28903495]; HECTD4 [PMID 28212632, 28903495]; MT2A [PMID 22005883, 28903495]; MYL2 [PMID 28212632, 28903495]; PNP [PMID 12928150, 19248796, 32406909]; SLC11A2 [PMID 25483413, 28903495]; SLC4A7 [PMID 17687451, 28903495]; SLCO1B1 [PMID 16479312, 32406909]; STIM1 [PMID 24953315, 28903495]; TRPC1 [PMID 24953315, 28903495]; VDR [PMID 19515364, 20692022, 23433214, 28903495].
NENF is affected by 17beta-estradiol [PMID 15223131, 23019147, 32145629]; 2,3,7,8-tetrachlorodibenzodioxine [PMID 20959002, 21296121, 33387578]; 4,4'-sulfonyldiphenol [PMID 31945527, 34186270]; Aflatoxin B2 alpha [PMID 30157460]; CGP 52608 [PMID 28238834]; Lactic Acid [PMID 30851411]; Vitamin E [PMID 19244175]; arsenite(3-) [PMID 32406909]; azoxystrobin [PMID 33512557]; benzo[a]pyrene [PMID 27901495]; benzo[a]pyrene diol epoxide I [PMID 19150397]; benzo[e]pyrene [PMID 30157460]; bisphenol A [PMID 34186270]; cadmium atom [PMID 35301059]; cisplatin [PMID 27594783]; cobalt dichloride [PMID 19376846]; diethylstilbestrol [PMID 36621641]; dorsomorphin [PMID 27188386]; ivermectin [PMID 32959892]; lead(0) [PMID 28903495]; methapyrilene [PMID 30157460]; picoxystrobin [PMID 33512557]; rotenone [PMID 33512557]; sunitinib [PMID 31533062]; valproic acid [PMID 23179753, 24383497, 25979313, 26272509, 27188386, 28001369].
NENF is affected by vorinostat [PMID 27188386].
NENF is in a complex with G3BP1; RORA.